ITGA2: pathway-derived functional interactions
Reactome functional interaction network. Organism: Homo sapiens.

ITGA2 acts on [activation] HGF, MET.
ITGA2 acts on [catalysis, same complex] FYN.
ITGA2 acts on and is acted on by [activation, catalysis, same complex, shared input] PTK2.
ITGA2 is acted on by [catalysis, same complex, shared input] PTK2B.
ITGA2 is acted on by [expression control] CEBPA, GATA2, SP1, TFAP2A.
ITGA2 is functionally linked, without direction, to [same complex, shared input] ACTB, ACTBL2, ACTG1, ACTN1, ACTN2, ACTN4, CAV1, CHL1, COL10A1, COL11A1, COL11A2, COL12A1, COL13A1, COL14A1, COL15A1, COL16A1, COL17A1, COL1A1, COL1A2, COL20A1, COL23A1, COL27A1, COL2A1, COL3A1, COL4A1, COL4A2, COL4A3, COL4A4, COL4A5, COL4A6, COL5A1, COL5A2, COL5A3, COL6A1, COL6A2, COL6A3, COL7A1, COL8A1, COL8A2, COL9A1, COL9A2, COL9A3, FLNA, FLNB, FLT4, FN1, HSPG2, LAMA1, LAMA2, LAMA3, LAMA4, LAMA5, LAMB1, LAMB2, LAMB3, LAMB4, LAMC1, LAMC2, LAMC3, LUM, NTN4, SDC1, SDC2, TNC, VCL, VEGFD.
ITGA2 is functionally linked, without direction, to [same complex] ITGB1, ITGB2, ITGB4, ITGB5, ITGB6, ITGB7, ITGB8, ITGBL1.
ITGA2 is functionally linked, without direction, to [shared input] LIMS1, PARVA, PARVB.